One subsystem of Haecon_GEMv05, a genome-scale metabolic model of Haemonchus contortus: 29 reactions and 20 genes.

reaction | equation | compartment | EC | gene rule | PMID
S-Adenosyl-L-homocysteine hydrolase | H2O + SAH => adenosine + homocysteine | cytosol | 3.3.1.1 | V3C99_003883 | 8093102
5-methyltetrahydrofolate:L-homocysteine S-methyltransferase | 5-methyl-THF + homocysteine => H+ + methionine + THF | cytosol | 2.1.1.13 | V3C99_010919 | 7961628, 9013615
ATP:L-methionine S-adenosyltransferase | ATP + H2O + methionine => Pi + PPi + SAM | cytosol | 2.5.1.6 | V3C99_009119 | 7213623
MAR03919 | H2O + N-acetylmethionine <=> acetate + methionine | cytosol | 3.5.1.14 | V3C99_001866 or V3C99_010078 | 9518469
Methionine Transaminase | methionine + pyruvate <=> alanine + 4-Methyl-Thio-Oxo-Butyrate | cytosol | 3.1.1.3 | - | 1770796, 3689352, 7848263, 619045
Methionine Decarboxylase | H+ + 4-Methyl-Thio-Oxo-Butyrate => CO2 + 3-Methyl-Thio-Propionate | cytosol | 3.1.1.3 | - | 100496, 619045
MAR03920 | H2O + homocysteine-thiolactone <=> H+ + homocysteine | cytosol | 3.1.1.2 | V3C99_006365 or V3C99_006366 | 12234471, 11226414
Formation of Homocystine | 2 GSH + L-Homocystine <=> GSSG + 2 homocysteine | cytosol | - | - | 6808450, 24302617
MAR08682 | cystine + 2 GSH <=> 2 cysteine + GSSG | cytosol | - | - | -
L-Cysteine:2-oxoglutarate aminotransferase | AKG + cysteine <=> glutamate + mercaptopyruvate | cytosol | 2.6.1.1, 2.6.1.3 | V3C99_004410 or V3C99_016521 | 7426616, 7719646
MAR05391 | 4-methylthio-2-oxobutanoic acid + glutamate => AKG + methionine | cytosol | 2.6.1.5 | V3C99_009466 | -
L-cysteate:2-oxoglutarate aminotransferase | 3-sulfopyruvate + glutamate <=> AKG + L-cysteate | cytosol | 2.6.1.1, 2.6.1.3 | V3C99_004410 or V3C99_016521 | -
3-Mercaptolactate:NAD+ oxidoreductase | 3-mercaptolactate + NAD+ <=> H+ + mercaptopyruvate + NADH | cytosol | 1.1.1.27 | V3C99_013569 or V3C99_013570 | -
MAR03995 | cystine + H+ + NADPH <=> 2 cysteine + NADP+ | cytosol | 1.8.1.9 | V3C99_009732 | 18042542
L-cysteine:NAD+ oxidoreductase | cystine + H+ + NADH <=> 2 cysteine + NAD+ | cytosol | 1.8.1.6 | - | -
MAR08685 | 3-mercaptolactate + cysteine + NAD+ => 3-mercaptolactate-cysteine-disulfide + H+ + NADH | cytosol | - | - | -
Formation of Sulfocysteine | cysteine + H+ + sulfite <=> S-Sulfo-L-Cysteine | cytosol | - | - | 2621485
S-Adenosyl-L-methionine:DNA (cytosine-5-)-methyltransferase | DNA + SAM => DNA-5-methylcytosine + H+ + SAH | cytosol | 2.1.1.37 | V3C99_008027 | -
Sulfite:oxygen oxidoreductase | H2O + O2 + sulfite => H2O2 + sulfate | mitochondria | 1.8.3.1 | V3C99_007944 | 12763039, 16475804, 17459792
S-methyl-5-thio-D-ribulose-1-phosphate hydro-lyase | S-methyl-5-thio-D-ribulose-1-phosphate => 2,3-diketo-5-methylthiopentyl-1-phosphate + H2O | cytosol | 4.2.1.109 | V3C99_017648 | -
Acireductone Synthase | 2,3-diketo-5-methylthiopentyl-1-phosphate + H2O => 1,2-dihydroxy-5-(methylthio)pent-1-en-3-one + Pi | cytosol | 3.1.3.77 | V3C99_008368 | 21749716
1,2-dihydroxy-5-(methylthio)pent-1-en-3-one:oxygen oxidoreductase (formate- and CO-forming) | 1,2-dihydroxy-5-(methylthio)pent-1-en-3-one + O2 => 3-(methylthio)propionic acid + CO + formate + 2 H+ | cytosol | 1.13.11.53 | V3C99_013463 | -
Acireductone Dixoygenase 1 | 1,2-dihydroxy-5-(methylthio)pent-1-en-3-one + O2 => 4-methylthio-2-oxobutanoic acid + formate + 2 H+ | cytosol | 1.13.11.54 | V3C99_013463 | 21749716
(R)-2-hydroxyacid:NAD+ oxidoreductase | (S)-3-sulfolactate + NAD+ <=> 3-sulfopyruvate + H+ + NADH | cytosol | 1.1.1.37 | V3C99_016268 | -
(R)-2-hydroxyacid:NAD+ oxidoreductase | (S)-3-sulfolactate + NAD+ <=> 3-sulfopyruvate + H+ + NADH | mitochondria | 1.1.1.37 | V3C99_000087 | -
L-cysteate:2-oxoglutarate aminotransferase | 3-sulfopyruvate + glutamate <=> AKG + L-cysteate | mitochondria | 2.6.1.1, 2.6.1.3 | V3C99_004410 | -
L-Cysteine:2-oxoglutarate aminotransferase | AKG + cysteine <=> glutamate + mercaptopyruvate | mitochondria | 2.6.1.1 | V3C99_004410 | -
S-adenosyl-L-methionine:DNA (cytosine-5-)-methyltransferase | DNA + SAM => DNA-5-methylcytosine + H+ + SAH | nucleus | 2.1.1.37 | V3C99_008027 | -
Hypotaurine Oxidase, Extracellular | O2 + 2 hypotaurine => 2 taurine | extracellular | - | - | -

Subsystem: Cysteine and methionine metabolism